ANAPC10 (anaphase promoting complex subunit 10)
Signalling relations curated in SPIKE. Organism: Homo sapiens.

Member of: APC/C (complex)
Interacts with: SMAD3 (IP) [PMID 16189514]